Pathway figure: Proposed pathogenic mechanism associated with SERCA2 dysfunction
Paper: Genetics of Darier’s Disease: New Insights into Pathogenic Mechanisms. Barbara Moschella, et al. Genes (Basel). 2025 Jun;16(6). PMC12191890, F7
Automatic matches of the figure's words to Homo sapiens gene names (unchecked): TRPC1, ATP2C1, ATP2A2, HSPA5, DDIT3, GDF10, BCL2

Caption: Proposed pathogenic mechanism associated with SERCA2 dysfunction. (1) ATP2A2 variants impair the function of the SERCA2b pump, a protein responsible for transporting calcium ions into the endoplasmic reticulum (ER). This leads to disrupted intracellular calcium homeostasis. (2) The decrease in calcium reserves within the ER compromises essential cellular processes, particularly protein folding. As a result, misfolded proteins accumulate in the ER, triggering a protective cellular mechanism known as the unfolded protein response (UPR). (3) The UPR involves the upregulation of molecular chaperones, including CHOP, GRP78, calreticulin, and BiP, which attempt to refold or degrade the misfolded proteins and restore normal ER function. (4) Although cells attempt to compensate by enhancing calcium influx through channels such as TRPC1, and by transporting calcium into the Golgi apparatus via SPCA1 pumps, these mechanisms are insufficient to fully restore calcium homeostasis. If ER stress becomes prolonged or severe, it activates the mitochondrial apoptotic pathway, through the deregulation of Bcl-2 family proteins, including Bcl-2 and Bcl-xL, which play a key role in suppressing cell death under physiological conditions. (5) The altered calcium homeostasis and ER stress also has a profound impact on keratinocyte adhesion. This results in the disruption of cell–cell junctions (desmosomes) and a consequent loss of cohesion among epidermal cells (acantholysis), a hallmark feature of Darier’s Disease
